microRNA: hsa-miR-133b
Species: Homo sapiens
Database: miRTarBase
Content: experimentally tested microRNA to target interactions; genes are those of the organism named

Repressed targets with strong evidence (47):
- LUCAT1 (lung cancer associated transcript 1): Immunoprecipitaion (IP), Luciferase reporter assay, qRT-PCR; PMID 33541136
- STK3 (serine/threonine kinase 3): Luciferase reporter assay, qRT-PCR, Western blot, Immunoblot, Microarray (site UUAUAUGAUUGCAUUGGGACCAG); PMID 22179829
- MMP9 (matrix metallopeptidase 9): Luciferase reporter assay; PMID 24714873
- FAIM (Fas apoptotic inhibitory molecule): Luciferase reporter assay, Microarray, qRT-PCR, Western blot (site UGGCAAAUAAGAUAUGGACCAAA); PMID 22532850
- COL1A1 (collagen type I alpha 1 chain): Luciferase reporter assay, Western blotting, qRT-PCR; PMID 32884288
- MMP14 (matrix metallopeptidase 14): ELISA, Luciferase reporter assay, qRT-PCR, Western blot; PMID 26722242
- NUP214 (nucleoporin 214): Immunoblot, Luciferase reporter assay, qRT-PCR; PMID 25743594
- KCNH2 (potassium voltage-gated channel subfamily H member 2): Luciferase reporter assay, qRT-PCR, Western blot; Luciferase reporter assay, qRT-PCR, Western blot (site CATGCACCGCC AGGGGACACAC, CTGGTGCATGCTGGGGACCTGC); PMID 17344217, 25355491
- FOXL2 (forkhead box L2): ChIP-seq, Luciferase reporter assay, qRT-PCR, Western blot (site gcccgagaaagggacGGACCAAu, agcuuGUUGuuugggGGACCAAA); PMID 23810756
- FSCN1 (fascin actin-bundling protein 1): Luciferase reporter assay, qRT-PCR, Western blot, Reporter assay, Reporter assay;Western blot;qRT-PCR (site uggaagcagaaaaugaccaaau); Luciferase reporter assay, qRT-PCR, Western blot (site CUGGAAGCAGAAAAUGACCAAAU, CUGGAAGCAGAAAAUCUCGAUAU); Luciferase reporter assay, Western blot (site GACCAAA, GAAACAA); PMID 21351259, 25433493, 27900045
- PPP2R2D (protein phosphatase 2 regulatory subunit Bdelta): Luciferase reporter assay, Quantitative proteomic approach; PMID 27074866
- AKT1 (AKT serine/threonine kinase 1): Luciferase reporter assay, qRT-PCR, Western blot (site GGACCAA); PMID 25414595
- PITX3 (paired like homeodomain 3): FACS, Luciferase reporter assay (site AAAGCCAGGAACAGGGACCAG, AAAGCCAGGAACAGGCUGACG); PMID 17761882
- GLI1 (GLI family zinc finger 1): Luciferase reporter assay, qRT-PCR, Western blot (site AUGGGAGGUAUGGGCUGGGGGGUAU, AUGGGAAAAAUGGGCUACCAGAUAU); PMID 24443799
- PRDM16 (PR/SET domain 16): Luciferase reporter assay (site GGACCAAA); PMID 23395168
- PTBP2 (polypyrimidine tract binding protein 2): Reporter assay; PMID 17210790
- IGF1R (insulin like growth factor 1 receptor): Luciferase reporter assay; Western blot (site UGCAGUCACUUUACUGGACCAAC); PMID 19695767, 24391788
- CDK13 (cyclin dependent kinase 13): Luciferase reporter assay; PMID 23451058
- HCN4 (hyperpolarization activated cyclic nucleotide gated potassium channel 4): Reporter assay;Western blot;qRT-PCR;Other; PMID 18458081
- CASP9 (caspase 9): Luciferase reporter assay (site GGAGCUGGCGCAGCAGGACCAC, UGAACAUCUUCAAUGGGACCAG); PMID 17715156
- MCL1 (MCL1 apoptosis regulator, BCL2 family member): Western blot, Luciferase reporter assay (site UGCCAGGAAGGGUUAGGACCAAC); Luciferase reporter assay, Western blot (site UGCCAGGAAGGGUUAGGACCAAC); Western blot (site UGCCAGGAAGGGUUAGGACCAAC); ChIP-seq, Luciferase reporter assay, qRT-PCR, Western blot (site 5'UGCCAGGAAGGGUUAGGACCAAC3'); PMID 19654003, 20056941, 24391788, 26276722
- HCN2 (hyperpolarization activated cyclic nucleotide gated potassium and sodium channel 2): Reporter assay; PMID 18458081
- PTPRK (protein tyrosine phosphatase receptor type K): Luciferase reporter assay; PMID 23451058
- BCL2L1 (BCL2 like 1): ChIP-seq, Luciferase reporter assay, qRT-PCR, Western blot (site 5'CAUGACCAUACUGAGGGACCAAC3'); PMID 26276722
- RHOA (ras homolog family member A): Immunoblot, Luciferase reporter assay, Microarray, qRT-PCR, Western blot; PMID 22179829, 32547232
- CCN2 (cellular communication network factor 2): Luciferase reporter assay; Immunohistochemistry, Luciferase reporter assay, qRT-PCR, Western blot; Immunofluorescence, Immunohistochemistry, In situ hybridization, Luciferase reporter assay, qRT-PCR, Western blot; PMID 24065814, 25451078, 26945106
- FGFR1 (fibroblast growth factor receptor 1): Luciferase reporter assay, Western blot, Immunohistochemistry, qRT-PCR (site CCCCUCCCAGAUGUUCGTCCAAC); PMID 23296701
- FOXC1 (forkhead box C1): qRT-PCR, Western blot, EGFR reporter assay, , Luciferase reporter assay; PMID 27050992
- ERG (ETS transcription factor ERG): Reporter assay; PMID 17344217
- GSTP1 (glutathione S-transferase pi 1): Luciferase reporter assay; PMID 26396496
- SIRT1 (sirtuin 1): Luciferase reporter assay (site AAUCUAGACCAAAG, AAUCUAGAAACAAG); Luciferase reporter assay (site GGAACAGCUAAUCUAGACCAAAG, GGAACAGCUAAUCUAGAUAACUAG); Luciferase reporter assay, qrt-pcr; PMID 27166997, 27090017, 32655835
- EGFR (epidermal growth factor receptor): Flow, In situ hybridization, Luciferase reporter assay, qRT-PCR, Western blot (site CUCUUUCGAUACCCAGGACCAAG); Luciferase reporter assay, Western blot (site CCAGACUCUUUCGAUACCCAGGACCAA, UCAGCAUUUGGACCAAU); Luciferase reporter assay, Western blot (site CUCUUUCGAUACCCAGGACCAAG); Flow, In situ hybridization, Luciferase reporter assay, qRT-PCR, Western blot; PMID 22883469, 22407299, 26617770, 33211633
- CDC42 (cell division cycle 42): Immunoblot, Luciferase reporter assay, Microarray (site UUAUAUGAUUGCAUUGGGACCAG); Luciferase reporter assay, qRT-PCR, Western blot (site GGGUGGGGGUGGGGAGAACACUUAACAACAUGGGGACCAGU); PMID 22179829, 25152372
- MET (MET proto-oncogene, receptor tyrosine kinase): Reporter assay; Western blot (site GGUCCCACAGGCCACGGACCAAU); PMID 20505319, 24391788
- LINC02381 (long independently transcribed non-coding RNA 2381): Luciferase reporter assay, Western blotting, qRT-PCR; PMID 32547232
- BCL2L2 (BCL2 like 2): Western blot, Luciferase reporter assay (site UGCUCGCCAGAACGUGGGACCAA); Luciferase reporter assay, Western blot (site UGCUCGCCAGAACGUGGGACCAA); Luciferase reporter assay, qRT-PCR, Western blot (site GACCAA); Western blot (site GCUCGCCAGAACGUGGGACCAAA); Luciferase reporter assay, qRT-PCR, Western blot (site AACCAGGGUGCAAGACCGCUCGUG, GGAAGUUAUCCGGAACCUCGUCUG); PMID 19654003, 20056941, 25414595, 24391788, 27802259
- SGK1 (serum/glucocorticoid regulated kinase 1): Luciferase reporter assay, qRT-PCR, Western blot (site GAAAGGGUUUUUAUGGACCAAU, GAAAGGGUUUUUAUGCAGCAAU); Luciferase reporter assay, Western blotting, qRT-PCR, Flow cytometry; PMID 26840046, 32597300
- TAGLN2 (transgelin 2): Immunoflourescence, Luciferase reporter assay, QRTPCR, Western blot (site AUAGCCAUCAAAACUGGACCAAC, UCUUCCUUUCCCCUGGGACCAAA); PMID 24959893
- CPNE3 (copine 3): Luciferase reporter assay; PMID 23451058
- FAS (Fas cell surface death receptor): Luciferase reporter assay (site aaggagtcctctggtatttgaccaggtcctgtgca, aaggagtcctctggtaaaactggtcgtcctgtgca); PMID 26919791
- ARPC5 (actin related protein 2/3 complex subunit 5): Luciferase reporter assay, Western blotting, in vitro cullelar assays (site AAUUGCUGGUACAAAGACCAAAA); PMID 38069061
- GLI3 (GLI family zinc finger 3): Microarray, qRT-PCR, Western blot; PMID 26755652
- PTBP1 (polypyrimidine tract binding protein 1): Luciferase reporter assay, qRT-PCR, Western blot; PMID 26980745, 27696637
- SP1 (Sp1 transcription factor): Immunofluorescence, Luciferase reporter assay, Western blot; PMID 24613927
- CXCR4 (C-X-C motif chemokine receptor 4): Luciferase reporter assay, qRT-PCR, Western blot; PMID 24330809
- RB1CC1 (RB1 inducible coiled-coil 1): Luciferase reporter assay; PMID 23451058
- PKM (pyruvate kinase M1/2): Western blot; qRT-PCR, Western blot (site AGTTGGGAATGGGACCAA); PMID 27073574, 28641694

Weak evidence from HITS-CLIP, PMID 19536157 (2):
ANGPT4, CMTM4

Weak evidence from HITS-CLIP, PMID 21572407 (1):
FHIP2A

Weak evidence from HITS-CLIP, PMID 23313552 (1):
- SERPINH1 (serpin family H member 1)

Weak evidence from HITS-CLIP, PMID 23824327 (11):
- CCDC39 (coiled-coil domain 39 molecular ruler complex subunit)
- CCNI (cyclin I)
- CHCT1 (CHD1 helical C-terminal domain containing 1)
- FOSL2 (FOS like 2, AP-1 transcription factor subunit)
- ITPKB (inositol-trisphosphate 3-kinase B)
- PDE1A (phosphodiesterase 1A)
- RBMXL1 (RBMX like 1)
- RNF168 (ring finger protein 168)
- TRIM71 (tripartite motif containing 71)
- TXNRD3 (thioredoxin reductase 3)
- ZMAT4 (zinc finger matrin-type 4)

Weak evidence from HITS-CLIP, PMID 27418678 (4):
HAPLN1, PIAS2, POU2F2, SEPTIN6

Weak evidence from PAR-CLIP, PMID 20371350 (4):
- SUPT16H (SPT16 homolog, facilitates chromatin remodeling subunit)
- PTMA (prothymosin alpha)
- ZFP28 (ZFP28 zinc finger protein)
- C11orf24 (chromosome 11 open reading frame 24)

Weak evidence from PAR-CLIP, PMID 21572407 (3):
CDK5R1, SYAP1, ATP13A3

Weak evidence from PAR-CLIP, PMID 22012620 (5):
- MYPN (myopalladin)
- RNF103-CHMP3 (RNF103-CHMP3 readthrough)
- CHMP3 (charged multivesicular body protein 3)
- DCAKD (dephospho-CoA kinase domain containing)
- ZBTB37 (zinc finger and BTB domain containing 37)

Weak evidence from PAR-CLIP, PMID 23446348 (4):
- H2AC20 (H2A clustered histone 20)
- MC2R (melanocortin 2 receptor)
- RHOQ (ras homolog family member Q)
- SESN3 (sestrin 3)

Weak evidence from PAR-CLIP, PMID 23592263 (2):
- CNN2 (calponin 2)
- EMID1 (EMI domain containing 1)

Weak evidence from PAR-CLIP, PMID 26701625 (3):
TPM3, ZNF704, KPNA6

Weak evidence from PAR-CLIP, PMID 27292025 (2):
ANGEL2, RAB5C
